PDE5A (Homo sapiens): relations recorded in Comparative Toxicogenomics Database
Gene-to-gene relations here were derived automatically, often by joining two papers through a shared chemical. They need not mean that one gene acts on the other.

PDE5A catalyses a step that precedes the step catalysed by ABCC4 [PMID 10422958, 16156793].
PDE5A controls production of 3',5'-cyclic GMP [PMID 10422958].
PDE5A has its expression controlled by ESR2; NOG [PMID 27188386].
PDE5A is affected by 17beta-estradiol [PMID 19429434, 20404318, 22574217, 25210133, 32145629]; 2,2',5,5'-tetrachlorobiphenyl [PMID 36804509]; Anthocyanins [PMID 15769121]; Copper [PMID 20931265, 20971185, 24690739]; Resveratrol [PMID 15769121]; S-(1,2-dichlorovinyl)-L-cysteine [PMID 33725128, 35811015]; acrylamide [PMID 32763439]; aflatoxin B1 [PMID 30157460]; all-trans-retinoic acid [PMID 21934132, 23830798]; avobenzone [PMID 31016361]; benzo[a]pyrene [PMID 22316170, 27901495]; benzo[a]pyrene diol epoxide I [PMID 20382639]; bisphenol A [PMID 29275510, 30951980]; butanal [PMID 26079696]; carbamazepine [PMID 25979313]; cisplatin [PMID 27392435]; cyclosporin A [PMID 27989131]; dipyridamole [PMID 11051267, 16621444]; disulfiram [PMID 24690739]; dorsomorphin [PMID 27188386]; doxorubicin [PMID 29803840]; icariin [PMID 18778098]; lipopolysaccharide [PMID 35811015]; malvidin [PMID 15769121]; malvidin 3-O-beta-D-glucoside [PMID 15769121].
PDE5A is affected by methylmercury chloride [PMID 20864626, 28001369]; nickel atom [PMID 24768652, 25583101]; paracetamol [PMID 29067470, 33387578]; pentanal [PMID 26079696]; phenylmercury acetate [PMID 26272509, 27188386]; potassium chromate [PMID 22714537]; raloxifene hydrochloride [PMID 19429434]; sildenafil citrate [PMID 8858389, 10422958, 15363994, 15934858, 16325476, 16368379 and 7 more]; sodium arsenite [PMID 22714537, 34032870]; sulforaphane [PMID 31838189]; sulindac sulfone [PMID 10910034]; tadalafil [PMID 15934858, 16368379, 17138653, 32621855]; thiosemicarbazone [PMID 20931265]; trans-piceid [PMID 15769121]; tungsten molecular entity [PMID 28666766]; urethane [PMID 28818685]; valproic acid [PMID 23179753, 25979313, 27188386, 29154799]; zoledronic acid [PMID 24714768].